EC 1.5.1.43: carboxynorspermidine synthase

Other names: carboxynorspermidine dehydrogenase; carboxyspermidine dehydrogenase
Class: Oxidoreductases (EC 1.-.-.-) > Acting on the CH-NH group of donors (EC 1.5.-.-) > With NAD(+) or NADP(+) as acceptor (EC 1.5.1.-)
Reaction catalysed:
- carboxynorspermidine + NADP(+) + H2O = L-aspartate 4-semialdehyde + propane-1,3-diamine + NADPH + H(+)
- carboxyspermidine + NADP(+) + H2O = L-aspartate 4-semialdehyde + putrescine + NADPH + H(+)
Rhea reactions: carboxyspermidine + NADP(+) + H2O = L-aspartate 4-semialdehyde + putrescine + NADPH + H(+) (RHEA:34111); carboxynorspermidine + NADP(+) + H2O = L-aspartate 4-semialdehyde + propane-1,3-diamine + NADPH + H(+) (RHEA:34115)
Comments:
- The reaction takes place in the opposite direction.
- Part of a bacterial polyamine biosynthesis pathway.
- L-aspartate 4-semialdehyde and propane-1,3-diamine/putrescine form a Schiff base that is reduced to form carboxynorspermidine/carboxyspermidine, respectively.
- The enzyme from the bacterium Vibrio cholerae is essential for biofilm formation.
- The enzyme from Campylobacter jejuni only produces carboxyspermidine in vivo even though it also can produce carboxynorspermidine in vitro.

Swiss-Prot proteins (2 in 2 organisms):
- Vibrio alginolyticus (strain ATCC 17749 / DSM 2171 / NBRC 15630 / NCIMB 1903 / NCTC 12160 / XII-53): N646_1023 (P0DPE4)
- Vibrio cholerae serotype O1 (strain ATCC 39315 / El Tor Inaba N16961): VC_1624 (Q9KRL3)
